Ortholog: C-type lectin domain family 2 member D
KEGG ortholog K10072
Symbol: CLEC2D

[Functional classification]
KEGG Orthology (KO) > Brite Hierarchies > Protein families: signaling and cellular processes > Pattern recognition receptors
KEGG Orthology (KO) > Brite Hierarchies > Protein families: signaling and cellular processes > Lectins
Pattern recognition receptors > Membrane-bound pattern recognition receptors > C-type lectin receptors
Lectins > C-Type lectins > NK cell receptors

[Genes in model organisms]
Homo sapiens (human): CLEC2D
Mus musculus (house mouse): Clec2e
Rattus norvegicus (rat): Clec2e

[References]
Hu YS et al. Isolation of a human homolog of osteoclast inhibitory lectin that inhibits the formation and function of osteoclasts. J Bone Miner Res 19:89-99 (2004) doi:10.1359/JBMR.0301215
